DDIT3: pathway-derived functional interactions
Reactome functional interaction network. Organism: Homo sapiens.

- DDIT3 is acted on by [activation, catalysis] MAPK11, MAPK14.
- DDIT3 is acted on by [catalysis] MAPK12, MAPK13.
- DDIT3 is acted on by [expression control] CEBPB, ELF1, JUN.
- DDIT3 is functionally linked, without direction, to [same complex, shared input] ATF4.
- DDIT3 is functionally linked, without direction, to [same reaction] CREBBP, EP300, FOXO1, FOXO3, MAPK3, NFYA, NFYB, NFYC.